# NtrC regulon

Organism: Variovorax paradoxus S110
Source: RegPrecise 3
Regulator type: Transcription factor
Regulation mode: activator (repressor)
Size: 14 genes in 5 operons
Method: comparative genomics reconstruction; positions are relative to the first gene's start codon

Regulated operons:
Operon glnA-ntrZ-ntrB-ntrC
  Site: TGCACCAATTTGGTGAT at -139 (score 5.7)
  glnA (Vapar_1632): Glutamine synthetase type I (EC 6.3.1.2)
  ntrZ (Vapar_1633): Conserved hypothetical signal peptide protein
  ntrB (Vapar_1634): putative nitrogen regulation protein NR(II)
  ntrC (Vapar_1635): Nitrogen regulation protein NR(I), Fis family
Operon narK
  Site: AGCACCGCTTTGGTGAG at -166 (score 4.6)
  narK (Vapar_3526): Nitrate/nitrite antiporter
Operon nrtA-nrtB-nrtC
  Site: CGCACAACAAGCGTGCA at -313 (score 4.3)
  nrtA (Vapar_3522): Nitrate ABC transporter, substrate-binding component
  nrtB (Vapar_3523): Nitrate ABC transporter, permease component
  nrtC (Vapar_3524): Nitrate ABC transporter, ATP-binding component
Operon nasD-nasE-cysG
  Site: AGCACTGTTTTGGTGAG at -189 (score 4.6)
  nasD (Vapar_2849): Nitrite reductase, large subunit (EC 1.7.1.4)
  nasE (Vapar_2848): Nitrite reductase, small subunit (EC 1.7.1.4)
  cysG (Vapar_2847): Uroporphyrinogen-III methyltransferase (EC 2.1.1.107)
Operon CHP02001-glnK-amtB
  Site: CTCACCATTGTGGTGCG at -207 (score 4.9)
  CHP02001 (Vapar_0217): Conserved hypothetical protein CHP02001
  glnK (Vapar_0218): Nitrogen regulatory protein P-II
  amtB (Vapar_0219): Ammonium transporter

Biological process: Nitrogen assimilation
Effector: Phosphorylated NtrB, signal histidine kinase
Regulator family: Fis
Regulator locus tag: Vapar_1635
Regulog: NtrC - Comamonadaceae
